GMP biosynthesis in Legionella pneumophila (strain Paris)

Class: Purine metabolism

Sub-pathway: GMP from XMP (L-Gln route)
Step 1 of 1: GMP synthase [glutamine-hydrolyzing], gene guaA (lpp1687), UniProt Q5X4I9, EC 6.3.5.2
  XMP + L-glutamine + ATP + H2O = GMP + L-glutamate + AMP + diphosphate + 2 H(+) [RHEA:11680]
  Function: Catalyzes the synthesis of GMP from XMP.
  Evidence for the pathway: by sequence model
